Atp5if1 (MGI:MGI:1196457)
Organism: Mus musculus
Type: Gene Ontology causal activity model

Annotated activities:
- Atp5if1 acts causally upstream of or within positive regulation of mitochondrial outer membrane permeabilization involved in apoptotic signaling pathway [mutant phenotype: PMID 19096392]
- Atp5if1 acts causally upstream of or within reactive oxygen species metabolic process (occurs in fibroblast) [mutant phenotype: PMID 19096392]
- Atp5if1 has protein binding; input Ier3 [physical interaction: PMID 19096392]
Other statements:
- Atp5if1 (located in mitochondrion (part of brain)) [high throughput direct assay: PMID 14651853]
- Atp5if1 (located in mitochondrion (part of heart)) [high throughput direct assay: PMID 14651853]
- Atp5if1 (located in mitochondrion (part of liver)) [high throughput direct assay: PMID 14651853]
- Atp5if1 (located in mitochondrion (part of metanephros)) [high throughput direct assay: PMID 14651853]
- Atp5if1 (located in mitochondrion) [high throughput direct assay: PMID 18614015]